# NADPH:adrenodoxin oxidoreductase, mitochondrial (gene FDXR, UniProt P22570, HMDBP00204, locus 17q24-q25); also called AR, Adrenodoxin reductase, Ferredoxin reductase, Ferredoxin--NADP(+) reductase

Organism: Homo sapiens
EC: 1.18.1.6, 1.18.1.-
Location: Mitochondrion matrix
General function: Involved in catalytic activity
Specific function: Serves as the first electron transfer protein in all the mitochondrial P450 systems. Including cholesterol side chain cleavage in all steroidogenic tissues, steroid 11-beta hydroxylation in the adrenal cortex, 25-OH-vitamin D3-24 hydroxylation in the kidney, and sterol C-27 hydroxylation in the liver.
Domains: Pyr_redox_2 (PF07992)

## Reactions
reduced adrenodoxin + NADP = oxidized adrenodoxin + NADPH (experimental data)
Reduced adrenal ferredoxin + NADP+Hydrogen Ion = Oxidized adrenal ferredoxin + NADPH (experimental data; R10159)

## Pathways
cholesterol metabolism

## Associated metabolites
FAD; NADP; NADPH; Hydrogen Ion

## Gene Ontology
Biological process: steroid biosynthetic process; electron transport chain; cholesterol metabolic process; generation of precursor metabolites and energy
Cellular component: mitochondrial matrix; mitochondrion
Molecular function: oxidoreductase activity; ferredoxin-NADP+ reductase activity; nucleotide binding

## References
PMID 15489334, PMID 2845396, PMID 2236061